3alpha,21-Dihydroxy-5beta-pregnane-11,20-dione
KEGG compound C05478
Also called: 5beta-Pregnane-3alpha,21-diol-11,20-dione

Properties:
  Formula: C21H32O4
  Exact mass: 348.2301
  Mol weight: 348.48

Reactions:
  Tetrahydrocorticosterone + NADP+ <=> 3alpha,21-Dihydroxy-5beta-pregnane-11,20-dione + NADPH + H+ (R04840, EC 1.1.1.146)
  3alpha,21-Dihydroxy-5beta-pregnane-11,20-dione + NAD+ <=> 21-Hydroxy-5beta-pregnane-3,11,20-trione + NADH + H+ (R04842, EC 1.1.1.50)
  3alpha,21-Dihydroxy-5beta-pregnane-11,20-dione + NADP+ <=> 21-Hydroxy-5beta-pregnane-3,11,20-trione + NADPH + H+ (R04843, EC 1.1.1.50)
  3alpha,20alpha,21-Trihydroxy-5beta-pregnan-11-one + NAD+ <=> 3alpha,21-Dihydroxy-5beta-pregnane-11,20-dione + NADH + H+ (R04844, EC 1.1.1.53)

Pathways:
  Steroid hormone biosynthesis (map00140)

Classification:
  Lipids > ST  Sterol lipids > ST02 Steroids > ST0203 C21 steroids (gluco/mineralocorticoids, progestogins) and derivatives

Cross-references:
  CAS: 566-03-0
  PubChem: 7838
  ChEBI: 1690
  LIPIDMAPS: LMST02030199
  NIKKAJI: J188.431J
